Curated chemical-gene interactions, Comparative Toxicogenomics Database
Organism: Oryctolagus cuniculus

Effects on cell and tissue processes:
- the compound results in decreased positive regulation of cap-dependent translational initiation, in Reticulocytes, Cell-Free System (PMID 27592390)

Compound: 7-methylguanosine triphosphate (MeSH C017516)
